Organism: Homo sapiens
Type: enzyme
EC: 6.1.1.20
Location: Cytoplasm
General function: Involved in RNA binding
Domains: B3_4 (PF03483), B5 (PF03484)

Reactions:
Adenosine triphosphate + Phenylalanine + tRNA(Phe) = Adenosine monophosphate + Pyrophosphate + L-Phenylalanyl-tRNA(Phe) (experimental data; R03660)

Pathways:
Aminoacyl-tRNA biosynthesis (map00970); Phenylalanine and Tyrosine Metabolism (SMP00008); Phenylketonuria (SMP00206); Tyrosinemia Type 2 (or Richner-Hanhart syndrome) (SMP00369); Tyrosinemia Type 3 (TYRO3) (SMP00370)

Associated metabolites:
L-Phenylalanine (PMID 16338408); Adenosine monophosphate; Pyrophosphate; Adenosine triphosphate; Phosphate

Gene Ontology:
Biological process: tRNA aminoacylation for protein translation; phenylalanyl-tRNA aminoacylation
Cellular component: cytosol
Component: cell part; intracellular part; cytoplasm
Function: ion binding; cation binding; metal ion binding; binding; nucleotide binding; catalytic activity; nucleoside binding; purine nucleoside binding; adenyl nucleotide binding; adenyl ribonucleotide binding; atp binding; magnesium ion binding; ligase activity; nucleic acid binding; rna binding; phenylalanine-trna ligase activity; ligase activity, forming carbon-oxygen bonds; ligase activity, forming aminoacyl-trna and related compounds; aminoacyl-trna ligase activity
Molecular function: magnesium ion binding; ATP binding; RNA binding; phenylalanine-tRNA ligase activity
Process: metabolic process; biosynthetic process; macromolecule metabolic process; cellular macromolecule metabolic process; phenylalanyl-trna aminoacylation; rna metabolic process; ncrna metabolic process; trna metabolic process; trna aminoacylation; trna aminoacylation for protein translation; macromolecule biosynthetic process; cellular macromolecule biosynthetic process; translation

References:
PMID 15815621, PMID 15489334, PMID 19608861, PMID 11042152, PMID 17053785, PMID 10049785

Protein: Phenylalanine--tRNA ligase beta subunit (gene FARSB, UniProt Q9NSD9, HMDBP00522, locus 2q36.1); also called PheRS, Phenylalanine--tRNA ligase beta chain, Phenylalanyl-tRNA synthetase beta subunit